PerR regulon
Streptococcus equi subsp. zooepidemicus MGCS10565, RegPrecise 3

Biological process: Iron homeostasis; Manganese homeostasis; Oxidative stress response
Effector: Iron ion, (Fe2+); Manganese ion, (Mn2+); Hydrogen peroxide
Regulator family: FUR
Regulator locus tag: Sez_0184
Regulog: PerR - Streptococcaceae
Regulator type: Transcription factor
Regulation mode: repressor
Size: 10 genes in 5 operons
Method: comparative genomics reconstruction; positions are relative to the first gene's start codon

Regulated operons:
Operon mgrA
  Site: CGAGAATGATTCTAA at -136 (score 4.7)
  mgrA (Sez_0585): Non-specific DNA-binding protein / Iron-binding ferritin-like antioxidant protein / Ferroxidase (EC 1.16.3.1)
Operon mntR
  Site: TAATAATCATTATAA at -36 (score 5.6)
  mntR (Sez_1470): Manganese homeostasis transcriptional regulator MntR, DtxR family
Operon mntA-mntC-mntB
  Site: TTATAATGATTATTA at -124 (score 5.6)
  mntA (Sez_1469): Manganese ABC transporter, substrate binding protein
  mntC (Sez_1468): Manganese ABC transporter, ATP-binding protein
  mntB (Sez_1467): Manganese ABC transporter, permease protein
Operon fhuA-fhuD-fhuB-fhuG
  Site: TGATAATGATTCTAA at -218 (score 5.4)
  fhuA (Sez_1618): Ferrichrome ABC transporter, ATP-binding protein
  fhuD (Sez_1619): Ferrichrome ABC transporter, substrate-binding protein
  fhuB (Sez_1620): Ferrichrome ABC transporter, permease protein 1
  fhuG (Sez_1621): Ferrichrome ABC transporter, permease protein 2
Operon ahpC
  Site: TTAGAATGGTTTTAA at -152 (score 5.4)
  ahpC (Sez_0137): Alkyl hydroperoxide reductase protein C (EC 1.6.4.-)
